EC 2.7.7.24: glucose-1-phosphate thymidylyltransferase (BRENDA) (part 1 of 3)
Reaction: dTTP + alpha-D-glucose 1-phosphate = diphosphate + dTDP-alpha-D-glucose
Class: Transferases > Transferring phosphorus-containing groups > Nucleotidyltransferases
Synonyms: D-glucose-1-phosphate thymidylyltransferase, DnmL, dTDP-D-glucose synthase, dTDP-glucose synthase, dTDP-glucose-pyrophosphorylase, dTDPglucose pyrophosphorylase, Glc-1-P TTase, Glc-1-P-TT, glucose 1-phosphate thymidylyltransferase, glucose-1-phosphate thymidylyltransferase, RmlA, RmlA protein, SchS6, SgcA1, ST0452, sugar-1-phosphate nucleotidyltransferase, TDP-glucose pyrophosphorylase, thymidine diphosphate glucose pyrophosphorylase, thymidine diphosphoglucose pyrophosphorylase, thymidylyltransferase, glucose 1-phosphate, UgpG protein
BRENDA pathways: d-mannose degradation; dTDPLrhamnose biosynthesis; degradation of hexoses; glycogen biosynthesis; glycogen metabolism; kanamycin biosynthesis; macrolide antibiotic biosynthesis
KEGG pathways: Amino sugar and nucleotide sugar metabolism; Biosynthesis of secondary metabolites; Fructose and mannose metabolism; Galactose metabolism; Glycerolipid metabolism; Pentose and glucuronate interconversions; Polyketide sugar unit biosynthesis; Starch and sucrose metabolism; Streptomycin biosynthesis
MetaCyc pathways: CDP-4-dehydro-3,6-dideoxy-D-glucose biosynthesis; CDP-6-deoxy-D-gulose biosynthesis; GDP-alpha-D-glucose biosynthesis; GDP-mannose biosynthesis; UDP-alpha-D-glucose biosynthesis; dTDP-3-acetamido-3,6-dideoxy-alpha-D-glucose biosynthesis; dTDP-3-acetamido-alpha-D-fucose biosynthesis; dTDP-4-O-demethyl-beta-L-noviose biosynthesis; dTDP-6-deoxy-alpha-D-allose biosynthesis; dTDP-D-desosamine biosynthesis; dTDP-L-daunosamine biosynthesis; dTDP-N-acetylthomosamine biosynthesis; dTDP-N-acetylviosamine biosynthesis; dTDP-alpha-D-forosamine biosynthesis; dTDP-alpha-D-mycaminose biosynthesis; dTDP-alpha-D-olivose, dTDP-alpha-D-oliose and dTDP-alpha-D-mycarose biosynthesis; dTDP-alpha-D-ravidosamine and dTDP-4-acetyl-alpha-D-ravidosamine biosynthesis; dTDP-beta-D-fucofuranose biosynthesis; dTDP-beta-L-4-epi-vancosamine biosynthesis; dTDP-beta-L-digitoxose biosynthesis; dTDP-beta-L-megosamine biosynthesis; dTDP-beta-L-mycarose biosynthesis; dTDP-beta-L-olivose biosynthesis; dTDP-beta-L-rhamnose biosynthesis; dTDP-sibirosamine biosynthesis; glucosylglycerol biosynthesis; glycogen biosynthesis I (from ADP-D-Glucose); stachyose degradation; starch biosynthesis; streptomycin biosynthesis; sucrose biosynthesis II; sucrose degradation II (sucrose synthase); type I lipoteichoic acid biosynthesis (S. aureus)

Protein:
- Enterococcus faecalis, Leuconostoc mesenteroides, Leuconostoc mesenteroides P-60, Micrococcus luteus, Acinetobacter calcoaceticus, Escherichia coli, Mycobacterium tuberculosis, Mycolicibacterium smegmatis, Pseudomonas aeruginosa, Salmonella enterica typhimurium, Salmonella enterica typhimurium LT2, Salmonella enterica, Mycolicibacterium smegmatis mc(2)155 / ATCC 700084, Niallia circulans, Streptococcus pneumoniae, Pyrococcus horikoshii [Pazur 1961, Eun 2001, Zuccotti 2001, Ma 1997, Blankenfeldt 2000a, Blankenfeldt 2000b, Moretti 2007, Moretti 2008, Qu 2007, Kudo 2005, Sha 2012, Forget 2015a, Smithen 2015, Forget 2015b, Bais 2018]
- ATCC 10100; Streptococcus zymogenes [Pazur 1961]
- ATCC 13027; Escherichia coli [Pazur 1961]
- ATCC 17-5; Lactiplantibacillus plantarum [Pazur 1961]
- ATCC 31461; Sphingomonas elodea [Silva 2005]
- ATCC 6633; Bacillus subtilis [Pazur 1961]
- ATCC 7700; Pseudomonas aeruginosa [Kornfeld 1961]
- GERI-155; Streptomyces sp., Streptomyces sp. GERI-155 [Lee 2004]
- Tü99; Streptomyces antibioticus, Streptomyces antibioticus Tu99 [Yoo 1999]
- germinated; Glycine max, Medicago sativa [Pazur 1961]
- recombinant; Streptomyces globisporus [Murrell 2004]
- serotype 23F; Streptococcus pneumoniae [Li 2020]
- A0A4Y1W0P1; Bacillus anthracis, Bacillus anthracis Ames [Baumgartner 2017]
- C6K8M0; Streptomyces peucetius, Streptomyces peucetius ATCC 27952 [Singh 2012]
- cps23FL (O54574) (serotype 23F); Streptococcus pneumoniae [Li 2016]
- Q2HR55; Streptomyces sp., Streptomyces sp. SCC-2136 [Han 2007]
- Q400H3; Thermus caldophilus [Parajuli 2004]
- rlmA (Q5EPE6); Campylobacter jejuni [Li 2017]
- rml-1 (Q9XUS5); Caenorhabditis elegans [Feng 2016]
- rmlA (P9WH13); Mycobacterium tuberculosis, Mycobacterium tuberculosis H37Rv [Brown 2018]
- rmlA (Q9HU22); Pseudomonas aeruginosa [Alphey 2013]
- STK_04520 (Q975F9); Sulfurisphaera tokodaii, Sulfurisphaera tokodaii 7, Sulfurisphaera tokodaii DSM 16993 [Zhang 2005a, Zhang 2007a, Zhang 2007b, Zhang 2005b]

Reaction and mechanism:
- dTTP + alpha-D-glucose 1-phosphate = diphosphate + dTDP-alpha-D-glucose (ordered bi-bi mechanism); Pseudomonas aeruginosa [Alphey 2013]

Natural substrates and products:
- the multifunctional enzyme is involved in biosynthesis of UDP-N-acetyl-alpha-D-glucosamine, an activated and essential form of N-acetyl-alpha-D-glucosamine that is an important component in the polysaccharide structure of most organisms; Sulfurisphaera tokodaii, Sulfurisphaera tokodaii 7 [Zhang 2007a]
- dTDP-glucose + diphosphate -> dTTP + alpha-D-glucose 1-phosphate (protein by ugpG gene is involved in gellan gum biosynthesis and exhibits both dTDP- and UDP-glucose diphosphorylase activities); Sphingomonas elodea [Silva 2005]
- dTDP-glucose + diphosphate -> dTTP + alpha-D-glucose 1-phosphate (protein encoded by rmlA gene is involved in gellan gum biosynthesis and exhibits both dTDP- and UDP-glucose diphosphorylase activities); Sphingomonas elodea [Silva 2005]
- dTTP + alpha-D-glucose 1-phosphate -> diphosphate + dTDP-alpha-D-glucose; Caenorhabditis elegans, Bacillus anthracis, Bacillus anthracis Ames, Streptococcus pneumoniae, Mycobacterium tuberculosis, Mycobacterium tuberculosis H37Rv [Feng 2016, Baumgartner 2017, Li 2016, Brown 2018, Li 2020]
- dTTP + alpha-D-glucose 1-phosphate -> diphosphate + dTDP-alpha-D-glucose (the enzyme is involved in biosynthesis of L-rhamnose); Sulfurisphaera tokodaii [Zhang 2005b]
- dTTP + alpha-D-glucose 1-phosphate -> diphosphate + dTDP-alpha-D-glucose (the enzyme is involved in the biosynthesis of the dTDP-3-amino-3,6-dideoxy-D-galactose and dTDP-3-amino-3,6-dideoxy-D-glucose); Campylobacter jejuni [Li 2017]
- dTTP + alpha-D-glucose 1-phosphate -> dTDP-glucose + diphosphate; Lactiplantibacillus plantarum, Bacillus subtilis, Escherichia coli, Glycine max, Enterococcus faecalis, Leuconostoc mesenteroides, Medicago sativa, Micrococcus luteus, Streptococcus zymogenes, Leuconostoc mesenteroides P-60, Mycobacterium tuberculosis, Pseudomonas aeruginosa [Pazur 1961, Ma 1997, Blankenfeldt 2000a, Blankenfeldt 2000b]
- dTTP + alpha-D-glucose 1-phosphate -> dTDP-glucose + diphosphate (first enzyme of the dTDP-L-rhamnose synthesis pathway); Pseudomonas aeruginosa [Blankenfeldt 2000a]
- dTTP + alpha-D-glucose 1-phosphate -> dTDP-glucose + diphosphate (the enzyme catalyzes the first step in the biosynthesis of 4-deoxy-4-(dimethylamino)-5,5-dimethyl-D-ribopyranose moiety); Streptomyces globisporus [Murrell 2004]
- dTTP + alpha-D-glucose 1-phosphate <=> dTDP-glucose + diphosphate; Pseudomonas aeruginosa, Acinetobacter calcoaceticus, Escherichia coli, Mycolicibacterium smegmatis, Streptomyces antibioticus, Streptomyces antibioticus Tu99 [Kornfeld 1961, Eun 2001, Zuccotti 2001, Ma 1997, Yoo 1999]
- UTP + alpha-D-glucose 1-phosphate -> diphosphate + UDP-alpha-D-glucose; Caenorhabditis elegans [Feng 2016]

Substrates and products:
- BtrD is inactive with ATP, GTP, or CTP; Niallia circulans [Kudo 2005]
- GTP, UTP/alpha-D-mannose-1-phosphate or UTP/alpha-D-galactose-1-phosphate are no substrates; Streptomyces sp., Streptomyces sp. SCC-2136 [Han 2007]
- almost no activity with ATP-D-glucose, CTP-D-glucose, UTP-D-Glucose, GTP, alpha-D-galactose-1-phosphate, and alpha-D-mannose-1-phosphate; Streptomyces sp., Streptomyces sp. SCC-2136 [Han 2007]
- no activity with alpha-D-galacturonic acid 1-phosphate; Streptococcus pneumoniae [Li 2020]
- the enzyme shows 102% relative activity for dTMP or dTDP compared to dTTP at 2 mM, respectively; Streptomyces sp., Streptomyces sp. SCC-2136 [Han 2007]
- utilizes all eight naturally occurring NTPs with varying levels of catalytic efficiency, even in the presence of nonnative sugar-1-phosphates; Salmonella enterica typhimurium, Salmonella enterica typhimurium LT2 [Moretti 2007]
- ATP + alpha-D-glucose 1-phosphate -> ADP-glucose + diphosphate; Salmonella enterica typhimurium [Moretti 2007]
- ATP + alpha-D-glucose 1-phosphate -> diphosphate + ADP-alpha-D-glucose; Pyrococcus horikoshii [Bais 2018]
- ATP + alpha-D-glucose 1-phosphate -> diphosphate + ADP-alpha-D-glucose (13% yield with 0.006 mM enzyme, 78% yield with 0.06 mM enzyme); Streptococcus pneumoniae [Li 2020]
- ATP + alpha-D-glucose 1-phosphate -> diphosphate + ADP-alpha-D-glucose (RML-1 demonstrates a broad substrate range toward five nucleotides (dTTP, UTP, CTP, ATP and GTP) in the presence of alpha-D-glucose 1-phosphate, with higher activity toward dTTP and UTP); Caenorhabditis elegans [Feng 2016]
- ATP + alpha-D-glucose 1-phosphate <=> ADP-glucose + diphosphate (1% activity compared to dTTP); Streptomyces sp., Streptomyces sp. SCC-2136 [Han 2007]
- ATP + alpha-D-glucose-1-phosphate -> ADP-glucose + diphosphate (1.0% of the activity with dTTP and alpha-D-glucose 1-phosphate); Streptomyces sp., Streptomyces sp. SCC-2136 [Han 2007]
- CTP + alpha-D-glucose 1-phosphate -> CDP-glucose + diphosphate; Salmonella enterica typhimurium [Moretti 2007]
- CTP + alpha-D-glucose 1-phosphate -> diphosphate + CDP-alpha-D-glucose; Pyrococcus horikoshii [Bais 2018]
- CTP + alpha-D-glucose 1-phosphate -> diphosphate + CDP-alpha-D-glucose (RML-1 demonstrates a broad substrate range toward five nucleotides (dTTP, UTP, CTP, ATP and GTP) in the presence of alpha-D-glucose 1-phosphate, with higher activity toward dTTP and UTP); Caenorhabditis elegans [Feng 2016]
- CTP + alpha-D-glucose 1-phosphate <=> CDP-glucose + diphosphate (1.2% activity compared to dTTP); Streptomyces sp. [Han 2007]
- CTP + alpha-D-glucose-1-phosphate -> CDP-glucose + diphosphate (1.2% of the activity with dTTP and alpha-D-glucose 1-phosphate); Streptomyces sp., Streptomyces sp. SCC-2136 [Han 2007]
- D-glucosamine 1-phosphate + TTP -> TTP-D-glucosamine + diphosphate; Niallia circulans [Kudo 2005]
- D-glucosamine 1-phosphate + UTP -> UDP-D-glucosamine + diphosphate; Niallia circulans [Kudo 2005]
- D-glucose 1-phosphate + UTP -> UDP-D-glucose + diphosphate; Niallia circulans [Kudo 2005]
- dATP + alpha-D-glucosamine 1-phosphate -> diphosphate + dADP-alpha-D-glucosamine (21% yield with 0.06 mM enzyme); Streptococcus pneumoniae [Li 2020]
- dATP + alpha-D-glucose 1-phosphate -> dADP-glucose + diphosphate; Salmonella enterica typhimurium, Salmonella enterica typhimurium LT2 [Moretti 2007]
- dCTP + alpha-D-glucose 1-phosphate -> dCDP-glucose + diphosphate; Salmonella enterica typhimurium, Salmonella enterica typhimurium LT2 [Moretti 2007]
- dCTP + alpha-D-glucose 1-phosphate -> diphosphate + dCDP-alpha-D-glucose (35% yield with 0.006 mM enzyme, 87% yield with 0.06 mM enzyme); Streptococcus pneumoniae [Li 2020]
- deoxythymidine 5'-tetraphosphate + alpha-D-glucose 1-phosphate -> triphosphate + dTDP-alpha-D-glucose (product: alternative products dTTP-alpha-D-glucose and diphosphate are not detected); Streptococcus pneumoniae [Forget 2015a]
- dGTP + alpha-D-glucose 1-phosphate -> dGDP-glucose + diphosphate; Salmonella enterica typhimurium, Salmonella enterica typhimurium LT2 [Moretti 2007]
- dGTP + alpha-D-glucose 1-phosphate -> diphosphate + dGDP-alpha-D-glucose (53% yield with 0.006 mM enzyme, 89% yield with 0.06 mM enzyme); Streptococcus pneumoniae [Li 2020]
- diphosphate + dTDP-alpha-D-glucose <=> dTTP + alpha-D-glucose 1-phosphate; Sulfurisphaera tokodaii [Zhang 2005b]
- dTDP-glucose + diphosphate -> dTTP + alpha-D-glucose 1-phosphate; Sphingomonas elodea [Silva 2005]
- dTTP + 2-deoxy-2-amino-alpha-D-glucose 1-phosphate -> diphosphate + dTDP-2-deoxy-2-amino-alpha-D-glucose; Streptococcus pneumoniae [Forget 2015b]
- dTTP + 3-deoxy-3-amino-alpha-D-glucose 1-phosphate -> diphosphate + dTDP-3-deoxy-3-amino-alpha-D-glucose; Streptococcus pneumoniae [Forget 2015b]
- dTTP + 3-deoxy-3-azido-alpha-D-glucose 1-phosphate -> diphosphate + dTDP-3-deoxy-3-azido-alpha-D-glucose; Streptococcus pneumoniae [Forget 2015b]
- dTTP + [[(2S,3R,4S,5S,6R)-3,4,5-trihydroxy-6-(hydroxymethyl)tetrahydro-2H-pyran-2-yl]methyl]phosphonic acid -> diphosphate + dTDP-[[(2S,3R,4S,5S,6R)-3,4,5-trihydroxy-6-(hydroxymethyl)tetrahydro-2H-pyran-2-yl]methyl]phosphonic acid; Streptococcus pneumoniae [Forget 2015b]
- dTTP + alpha-D-galactosamine 1-phosphate -> diphosphate + dTDP-alpha-D-galactosamine (5% yield with 0.06 mM enzyme); Streptococcus pneumoniae [Li 2020]
- dTTP + alpha-D-galactose 1-phosphate -> diphosphate + dTDP-alpha-D-galactose (91% yield with 0.06 mM enzyme); Streptococcus pneumoniae [Li 2020]
- dTTP + alpha-D-galactose 1-phosphate -> dTDP-galactose + diphosphate (12.6% of the activity with alpha-D-glucose 1-phosphate); Streptomyces sp., Streptomyces sp. GERI-155 [Lee 2004]
- dTTP + alpha-D-galactose 1-phosphate <=> dTDP-galactose + diphosphate (10% activity compared to alpha-D-glucose 1-phosphate); Streptomyces sp., Streptomyces sp. SCC-2136 [Han 2007]
- dTTP + alpha-D-galactose-1-phosphate -> dTDP-galactose + diphosphate (10% of the activity with dTTP and alpha-D-glucose 1-phosphate); Streptomyces sp. [Han 2007]
- dTTP + alpha-D-glucosamine 1-phosphate -> diphosphate + dTDP-alpha-D-glucosamine (71% yield with 0.06 mM enzyme); Streptococcus pneumoniae [Li 2020]
- dTTP + alpha-D-glucosamine 1-phosphate <=> dTDP-glucosamine + diphosphate (23% activity compared to alpha-D-glucose 1-phosphate); Streptomyces sp. [Han 2007]
- dTTP + alpha-D-glucosamine-1-phosphate -> dTDP-glucosamine + diphosphate (23% of the activity with dTTP and alpha-D-glucose 1-phosphate); Streptomyces sp. [Han 2007]
- dTTP + alpha-D-glucose 1-phosphate -> diphosphate + dTDP-alpha-D-glucose; Streptococcus pneumoniae, Campylobacter jejuni, Sulfurisphaera tokodaii, Sulfurisphaera tokodaii DSM 16993, Pyrococcus horikoshii [Forget 2015a, Smithen 2015, Forget 2015b, Li 2017, Zhang 2007b, Bais 2018]
- dTTP + alpha-D-glucose 1-phosphate -> diphosphate + dTDP-alpha-D-glucose (86% yield with 0.006 mM enzyme, 93% yield with 0.06 mM enzyme); Streptococcus pneumoniae [Li 2020]
- dTTP + alpha-D-glucose 1-phosphate -> diphosphate + dTDP-alpha-D-glucose (RML-1 demonstrates a broad substrate range toward five nucleotides (dTTP, UTP, CTP, ATP and GTP) in the presence of alpha-D-glucose 1-phosphate, with higher activity toward dTTP and UTP); Caenorhabditis elegans [Feng 2016]
- dTTP + alpha-D-glucose 1-phosphate -> diphosphate + dTDP-alpha-D-glucose (the enzyme also shows activity of EC 2.7.7.23, UDP-N-acetylglucosamine diphosphorylase); Sulfurisphaera tokodaii, Sulfurisphaera tokodaii 7 [Zhang 2007a]
- dTTP + alpha-D-glucose 1-phosphate -> diphosphate + dTDP-glucose; Mycobacterium tuberculosis [Sha 2012]
- dTTP + alpha-D-glucose 1-phosphate -> dTDP-alpha-D-glucose + diphosphate; Streptomyces peucetius, Streptomyces peucetius ATCC 27952 [Singh 2012]
- dTTP + alpha-D-glucose 1-phosphate -> dTDP-glucose + diphosphate; Thermus caldophilus, Salmonella enterica typhimurium, Salmonella enterica typhimurium LT2, Salmonella enterica, Mycolicibacterium smegmatis, Mycolicibacterium smegmatis mc(2)155 / ATCC 700084 [Parajuli 2004, Moretti 2007, Moretti 2008, Qu 2007]
- dTTP + alpha-D-glucose 1-phosphate -> dTDP-glucose + diphosphate (probably involved in conversion of D-glucose to L-rhamnose in the biosynthesis of deoxy compound); Enterococcus faecalis [Pazur 1961]
- dTTP + alpha-D-glucose 1-phosphate -> dTDP-glucose + diphosphate (sequential mechanism); Streptomyces globisporus [Murrell 2004]
- dTTP + alpha-D-glucose 1-phosphate <=> diphosphate + dTDP-alpha-D-glucose; Sulfurisphaera tokodaii, Sulfurisphaera tokodaii DSM 16993 [Zhang 2005b]
- dTTP + alpha-D-glucose 1-phosphate <=> diphosphate + dTDP-alpha-D-glucose (maximal velocity of the reverse reaction is 11.4fold of the maximal velocity of the forward reaction. The multifunctional enzyme also shows activity with UTP + alpha-D-glucose 1-phosphate (EC 2.7.7.9, UTP-glucose-1-phosphate uridylyltransferase), UTP + N-acetylglucosamine 1-phosphate (EC 2.7.7.23, UDP-N-acetylglucosamine diphosphorylase), dTTP + N-acetylglucosamine 1-phosphate (N-acetylglucosamine 1-phosphate thymidylyltransferase), dCTP + alpha-D-glucose 1-phosphate (glucose-1-phosphate cytidylyltransferase), dGTP + alpha-D-glucose 1-phosphate (glucose-1-phosphate guanylyltransferase), dATP + alpha-D-glucose 1-phosphate (glucose-1-phosphate adenylyltransferase). No activity with: alpha-D-glucose 1-phosphate + dATP, alpha-D-glucose 1-phosphate + dCTP, alpha-D-glucose 1-phosphate + dGTP, UTP + alpha-D-mannose1-phosphate, UTP + alpha-D-galactose 1-phosphate, UTP + alpha-D-glucosamine 1-phosphate); Sulfurisphaera tokodaii, Sulfurisphaera tokodaii 7 [Zhang 2005a]
- dTTP + alpha-D-glucose 1-phosphate <=> dTDP-glucose + diphosphate (100% activity); Streptomyces sp., Streptomyces sp. SCC-2136 [Han 2007]
- dTTP + alpha-D-glucose 1-phosphate <=> dTDP-glucose + diphosphate (in the opposite direction the enzyme is highly specific for dTDP-D-glucose and diphosphate); Streptomyces sp., Streptomyces sp. GERI-155 [Lee 2004]
- dTTP + alpha-D-glucose 1-phosphate <=> dTDP-glucose + diphosphate (product: highly specific for dTDP-glucose and diphosphate); Streptomyces sp., Streptomyces sp. SCC-2136 [Han 2007]
- dTTP + alpha-D-mannose 1-phosphate -> diphosphate + dTDP-alpha-D-mannose (88% yield with 0.06 mM enzyme); Streptococcus pneumoniae [Li 2020]
- dTTP + alpha-D-mannose 1-phosphate <=> dTDP-mannose + diphosphate (11% activity compared to alpha-D-glucose 1-phosphate); Streptomyces sp. [Han 2007]
- dTTP + alpha-D-mannose-1-phosphate -> dTDP-mannose + diphosphate (11% of the activity with dTTP and alpha-D-glucose 1-phosphate); Streptomyces sp. [Han 2007]
- dUTP + alpha-D-galactose 1-phosphate -> diphosphate + dUDP-alpha-D-galactose (83% yield with 0.06 mM enzyme); Streptococcus pneumoniae [Li 2020]
- dUTP + alpha-D-glucose 1-phosphate -> diphosphate + dUDP-alpha-D-glucose (88% yield with 0.006 mM enzyme, 95% yield with 0.06 mM enzyme); Streptococcus pneumoniae [Li 2020]
- GTP + alpha-D-glucose 1-phosphate -> diphosphate + GDP-alpha-D-glucose; Pyrococcus horikoshii [Bais 2018]
- GTP + alpha-D-glucose 1-phosphate -> diphosphate + GDP-alpha-D-glucose (RML-1 demonstrates a broad substrate range toward five nucleotides (dTTP, UTP, CTP, ATP and GTP) in the presence of alpha-D-glucose 1-phosphate, with higher activity toward dTTP and UTP); Caenorhabditis elegans [Feng 2016]
- GTP + alpha-D-glucose 1-phosphate -> diphosphate + GDP-alpha-D-glucose (no product yield with 0.006 mM enzyme, 91% yield with 0.06 mM enzyme); Streptococcus pneumoniae [Li 2020]
- GTP + alpha-D-glucose 1-phosphate -> GDP-glucose + diphosphate; Salmonella enterica typhimurium [Moretti 2007]
- GTP + alpha-D-mannose 1-phosphate -> diphosphate + GDP-alpha-D-mannose (13% yield with 0.06 mM enzyme); Streptococcus pneumoniae [Li 2020]
- TTP + alpha-D-glucose 1-phosphate <=> TDP-glucose + diphosphate; Pseudomonas aeruginosa [Kornfeld 1961]
- UTP + 2-deoxy-2-amino-alpha-D-glucose 1-phosphate -> diphosphate + UDP-2-deoxy-2-amino-alpha-D-glucose; Streptococcus pneumoniae [Forget 2015b]
- UTP + [[(2S,3R,4S,5S,6R)-3,4,5-trihydroxy-6-(hydroxymethyl)tetrahydro-2H-pyran-2-yl]methyl]phosphonic acid -> diphosphate + UMP-[[(2S,3R,4S,5S,6R)-3,4,5-trihydroxy-6-(hydroxymethyl)tetrahydro-2H-pyran-2-yl]methyl]phosphonic acid; Streptococcus pneumoniae [Forget 2015b]
- UTP + alpha-D-galactose 1-phosphate -> diphosphate + UDP-alpha-D-galactose (86% yield with 0.06 mM enzyme); Streptococcus pneumoniae [Li 2020]
- UTP + alpha-D-glucosamine 1-phosphate -> diphosphate + UDP-alpha-D-glucosamine (12% yield with 0.06 mM enzyme); Streptococcus pneumoniae [Li 2020]
- UTP + alpha-D-glucosamine 1-phosphate <=> UDP-glucosamine + diphosphate (8% activity compared to the reaction with alpha-D-glucose 1-phosphate and dTTP); Streptomyces sp. [Han 2007]
- UTP + alpha-D-glucosamine-1-phosphate -> UDP-glucosamine + diphosphate (8% of the activity with dTTP and alpha-D-glucose 1-phosphate); Streptomyces sp. [Han 2007]
- UTP + alpha-D-glucose 1-phosphate -> diphosphate + UDP-alpha-D-glucose; Streptococcus pneumoniae, Pyrococcus horikoshii [Forget 2015b, Bais 2018]
- UTP + alpha-D-glucose 1-phosphate -> diphosphate + UDP-alpha-D-glucose (40% yield with 0.006 mM enzyme, 94% yield with 0.06 mM enzyme); Streptococcus pneumoniae [Li 2020]
- UTP + alpha-D-glucose 1-phosphate -> diphosphate + UDP-alpha-D-glucose (RML-1 demonstrates a broad substrate range toward five nucleotides (dTTP, UTP, CTP, ATP and GTP) in the presence of alpha-D-glucose 1-phosphate, with higher activity toward dTTP and UTP); Caenorhabditis elegans [Feng 2016]
- UTP + alpha-D-glucose 1-phosphate -> UDP-glucose + diphosphate; Salmonella enterica typhimurium, Salmonella enterica [Moretti 2007, Moretti 2008]
- UTP + alpha-D-glucose 1-phosphate -> UDP-glucose + diphosphate (5.5% of the activity with dTTP); Streptomyces sp., Streptomyces sp. GERI-155 [Lee 2004]
- UTP + alpha-D-glucose 1-phosphate <=> UDP-glucose + diphosphate (12% activity compared to dTTP); Streptomyces sp., Streptomyces sp. SCC-2136 [Han 2007]
- UTP + alpha-D-glucose-1-phosphate -> UDP-glucose + diphosphate (12% of the activity with dTTP and alpha-D-glucose 1-phosphate); Streptomyces sp. [Han 2007]
- UTP + alpha-D-mannose 1-phosphate -> diphosphate + UDP-alpha-D-mannose (78% yield with 0.06 mM enzyme); Streptococcus pneumoniae [Li 2020]

Metals and ions:
- Ca2+ (2 mM. Activation of UDP-N-acetylglucosamine diphosphorylase activity in the order of decreasing effectiveness: Co2+, Mn2+, Mg2+, Zn2+, Ca2+. No activity is detectable without a divalent cation); Sulfurisphaera tokodaii [Zhang 2007a]
- Ca2+ (5.5 mM, 2.1% activity); Niallia circulans [Kudo 2005]
- Ca2+ (no activity is detectable when a divalent cation is removed from the reaction buffer. The order of effectiveness of metal ions on GlcNAc-1-P UTase activity is Mg2+ > Zn2+ > Ca2+ > Co2+ > Mn2+, which is different from that of its Glc-1-P TTase activity, Co2+ > Mn2+ > Mg2+ > Zn2+ > Ca2+); Sulfurisphaera tokodaii [Zhang 2007b]
- Co2+ (2 mM. Activation of UDP-N-acetylglucosamine diphosphorylase activity in the order of decreasing effectiveness: Co2+, Mn2+, Mg2+, Zn2+, Ca2+. No activity is detectable without a divalent cation); Sulfurisphaera tokodaii [Zhang 2007a]
- Co2+ (5.5 mM, 124% activity); Niallia circulans [Kudo 2005]
- Co2+ (absolute requirement for a divalent cation. The order of effectiveness of metal ions on the activity of the enzyme is Co2+, Mn2+, Mg2+ and Zn2+); Sulfurisphaera tokodaii [Zhang 2005b]
- Co2+ (absolute requirement for a divalent metal ion. Order of effectiveness is: Mn2+, Mg2+, Zn2+, Cu2+, Fe2+, Ni2+, Co2+); Streptomyces globisporus [Murrell 2004]
- Co2+ (absolute requirement for divalent cation. Order of decreasing effectiveness is: Co2+, Mn2+, Mg2+, Zn2+); Sulfurisphaera tokodaii [Zhang 2005a]
- Co2+ (no activity is detectable when a divalent cation is removed from the reaction buffer. The order of effectiveness of metal ions on GlcNAc-1-P UTase activity is Mg2+ > Zn2+ > Ca2+ > Co2+ > Mn2+, which is different from that of its Glc-1-P TTase activity, Co2+ > Mn2+ > Mg2+ > Zn2+ > Ca2+); Sulfurisphaera tokodaii [Zhang 2007b]
- Cu2+ (5.5 mM, 0.6% activity); Niallia circulans [Kudo 2005]
- Cu2+ (absolute requirement for a divalent metal ion. Order of effectiveness is: Mn2+, Mg2+, Zn2+, Cu2+, Fe2+, Ni2+, Co2+); Streptomyces globisporus [Murrell 2004]
- Fe2+ (5.5 mM, 0.3% activity); Niallia circulans [Kudo 2005]
- Fe2+ (absolute requirement for a divalent metal ion. Order of effectiveness is: Mn2+, Mg2+, Zn2+, Cu2+, Fe2+, Ni2+, Co2+); Streptomyces globisporus [Murrell 2004]
- Mg2+ (2 mM. Activation of UDP-N-acetylglucosamine diphosphorylase activity in the order of decreasing effectiveness: Co2+, Mn2+, Mg2+, Zn2+, Ca2+. No activity is detectable without a divalent cation); Sulfurisphaera tokodaii [Zhang 2007a]
- Mg2+ (5.5 mM, 100% activity); Niallia circulans [Kudo 2005]
- Mg2+ (absolute requirement for a divalent cation. The order of effectiveness of metal ions on the activity of the enzyme is Co2+, Mn2+, Mg2+ and Zn2+. The optimal Mg2+ concentration is 6 mM, but the enzymatic activity does not change substantially between 2 and 12 mM); Sulfurisphaera tokodaii [Zhang 2005b]
- Mg2+ (absolute requirement for a divalent metal ion. Order of effectiveness is: Mn2+, Mg2+, Zn2+, Cu2+, Fe2+, Ni2+, Co2+); Streptomyces globisporus [Murrell 2004]
- Mg2+ (absolute requirement for divalent cation. Order of decreasing effectiveness is: Co2+, Mn2+, Mg2+, Zn2+. Optimal Mg2+ concentration is 6 mM); Sulfurisphaera tokodaii [Zhang 2005a]
- Mg2+ (absolute requirement, 2 mM: optimal); Pseudomonas aeruginosa, Escherichia coli [Kornfeld 1961, Zuccotti 2001]
- Mg2+ (absolutely required for catalysis); Bacillus anthracis [Baumgartner 2017]
- Mg2+ (in the RmlA/dTTP complex two Mg2+ are observed binding to the nucleotide); Mycobacterium tuberculosis [Brown 2018]
- Mg2+ (no activity is detectable when a divalent cation is removed from the reaction buffer. The order of effectiveness of metal ions on GlcNAc-1-P UTase activity is Mg2+ > Zn2+ > Ca2+ > Co2+ > Mn2+, which is different from that of its Glc-1-P TTase activity, Co2+ > Mn2+ > Mg2+ > Zn2+ > Ca2+); Sulfurisphaera tokodaii [Zhang 2007b]
- Mg2+ (required for activity, highest activity between 0.63 and 40 mM, 5-10 mM used in assay conditions); Streptococcus pneumoniae [Li 2016]
- Mg2+ (required, optimal concentration 5 mM); Mycobacterium tuberculosis [Sha 2012]
- Mn2+; Escherichia coli [Zuccotti 2001]
- Mn2+ (2 mM. Activation of UDP-N-acetylglucosamine diphosphorylase activity in the order of decreasing effectiveness: Co2+, Mn2+, Mg2+, Zn2+, Ca2+. No activity is detectable without a divalent cation); Sulfurisphaera tokodaii [Zhang 2007a]
- Mn2+ (5.5 mM, 98.5% activity); Niallia circulans [Kudo 2005]
- Mn2+ (absolute requirement for a divalent cation. The order of effectiveness of metal ions on the activity of the enzyme is Co2+, Mn2+, Mg2+ and Zn2+); Sulfurisphaera tokodaii [Zhang 2005b]
- Mn2+ (absolute requirement for a divalent metal ion. Order of effectiveness is: Mn2+, Mg2+, Zn2+, Cu2+, Fe2+, Ni2+, Co2+); Streptomyces globisporus [Murrell 2004]
- Mn2+ (absolute requirement for divalent cation. Order of decreasing effectiveness is: Co2+, Mn2+, Mg2+, Zn2+); Sulfurisphaera tokodaii [Zhang 2005a]
- Mn2+ (no activity is detectable when a divalent cation is removed from the reaction buffer. The order of effectiveness of metal ions on GlcNAc-1-P UTase activity is Mg2+ > Zn2+ > Ca2+ > Co2+ > Mn2+, which is different from that of its Glc-1-P TTase activity, Co2+ > Mn2+ > Mg2+ > Zn2+ > Ca2+); Sulfurisphaera tokodaii [Zhang 2007b]
- Ni2+ (5.5 mM, 97.1% activity); Niallia circulans [Kudo 2005]
- Ni2+ (absolute requirement for a divalent metal ion. Order of effectiveness is: Mn2+, Mg2+, Zn2+, Cu2+, Fe2+, Ni2+, Co2+); Streptomyces globisporus [Murrell 2004]
- Zn2+ (2 mM. Activation of UDP-N-acetylglucosamine diphosphorylase activity in the order of decreasing effectiveness: Co2+, Mn2+, Mg2+, Zn2+, Ca2+. No activity is detectable without a divalent cation); Sulfurisphaera tokodaii [Zhang 2007a]
- Zn2+ (5.5 mM, 17.9% activity); Niallia circulans [Kudo 2005]
- Zn2+ (absolute requirement for a divalent cation. The order of effectiveness of metal ions on the activity of the enzyme is Co2+, Mn2+, Mg2+ and Zn2+); Sulfurisphaera tokodaii [Zhang 2005b]
- Zn2+ (absolute requirement for a divalent metal ion. Order of effectiveness is: Mn2+, Mg2+, Zn2+, Cu2+, Fe2+, Ni2+, Co2+); Streptomyces globisporus [Murrell 2004]
- Zn2+ (absolute requirement for divalent cation. Order of decreasing effectiveness is: Co2+, Mn2+, Mg2+, Zn2+); Sulfurisphaera tokodaii [Zhang 2005a]
- Zn2+ (no activity is detectable when a divalent cation is removed from the reaction buffer. The order of effectiveness of metal ions on GlcNAc-1-P UTase activity is Mg2+ > Zn2+ > Ca2+ > Co2+ > Mn2+, which is different from that of its Glc-1-P TTase activity, Co2+ > Mn2+ > Mg2+ > Zn2+ > Ca2+); Sulfurisphaera tokodaii [Zhang 2007b]

References:
[Pazur 1961] Pazur, J.H.; Shuey, E.W. The enzymatic synthesis of thymidine diphosphate glucose and its conversion to thymidine diphosphate rhamnose (1961), J. Biol. Chem., 236, 1780-1785.
[Kornfeld 1961] Kornfeld, S.; Glaser, L. The enzymatic synthesis of thymidine-linked sugars I. Thymidine diphosphate glucose (1961), J. Biol. Chem., 236, 1791-1794.
[Eun 2001] Eun, S.H.; Kim, D.J.; Kim, Y.S. Acinetobacter calcoaceticus glucose-1-phosphate thymidylyltransferase: cloning, sequencing, and expression in E.coli (2001), J. Biochem. Mol. Biol., 34, 230-236.
[Zuccotti 2001] Zuccotti, S.; Zanardi, D.; Rosano, C.; Sturla, L.; Tonetti, M.; Bolognesi, M. Kinetic and crystallographic analyses support a sequential-ordered bi bi catalytic mechanism for Escherichia coli glucose-1-phosphate thymidylyltransferase (2001), J. Mol. Biol., 313, 831-843.
[Ma 1997] Ma, Y.; Mills, J.A.; Belisle, J.T.; Vissa, V.; Howell, M.; Bowlin, K.; Scherman, M.S.; McNeil, M. Determination of the pathway for rhamnose biosynthesis in mycobacteria: cloning, sequencing and expression of the Mycobacterium tuberculosis gene encoding alpha-D-glucose-1-phosphate thymidylyltransferase (1997), Microbiology, 143, 937-945.
[Blankenfeldt 2000a] Blankenfeldt, W.; Giraud, M.F.; Leonard, G.; Rahim, R.; Creuzenet, C.; Lam, J.S.; Naismith, J.H. The purification, crystallization and preliminary structural characterization of glucose-1-phosphate thymidylyltransferase (RmlA), the first enzyme of the dTDP-L-rhamnose synthesis pathway from Pseudomonas aeruginosa (2000), Acta Crystallogr. Sect. D, 56, 1501-1504.
[Blankenfeldt 2000b] Blankenfeldt, W.; Asuncion, M.; Lam, J.S.; Naismith, J.H. The structural basis of the catalytic mechanism and regulation of glucose-1-phosphate thymidylyltransferase (RmlA) (2000), EMBO J., 19, 6652-6663.
[Yoo 1999] Yoo, J.C.; Lee, E.H.; Han, J.M.; Bang, H.J.; Sohng, J.K. Expression of orf8 (chlD) as glucose-1-phosphate thymidylyltransferase gene involved in olivose biosynthesis from Streptomyces antibioticus Tu99 and biochemical properties of the expressed protein (1999), J. Biochem. Mol. Biol., 32, 363-369.
[Silva 2005] Silva, E.; Marques, A.R.; Fialho, A.M.; Granja, A.T.; Sa-Correia, I. Proteins encoded by Sphingomonas elodea ATCC 31461 rmlA and ugpG genes, involved in gellan gum biosynthesis, exhibit both dTDP- and UDP-glucose pyrophosphorylase activities (2005), Appl. Environ. Microbiol., 71, 4703-4712.
[Parajuli 2004] Parajuli, N.; Lee, D.S.; Lee, H.C.; Liou, K.; Sohng, J.K. Cloning, expression and characterization of glucose-1-phosphate thymidylyltransferase (strmlA) from Thermus caldophilus (2004), Biotechnol. Lett., 26, 437-442.
[Zhang 2005a] Zhang, Z.; Tsujimura, M.; Akutsu, J.; Sasaki, M.; Tajima, H.; Kawarabayasi, Y. Identification of an extremely thermostable enzyme with dual sugar-1-phosphate nucleotidylyltransferase activities from an acidothermophilic archaeon, Sulfolobus tokodaii strain 7 (2005), J. Biol. Chem., 280, 9698-9705.
[Murrell 2004] Murrell, J.M.; Liu, W.; Shen, B. Biochemical characterization of the SgcA1 alpha-D-glucopyranosyl-1-phosphate thymidylyltransferase from the enediyne antitumor antibiotic C-1027 biosynthetic pathway and overexpression of sgcA1 in Streptomyces globisporus to improve C-1027 production (2004), J. Nat. Prod., 67, 206-213.
[Lee 2004] Lee, H.C.; Sohng, J.K.; Kim, H.J.; Nam, D.H.; Han, J.M.; Cho, S.S.; Choi, J.H.; Yoo, J.C. Cloning and expression of the glucose-1-phosphate thymidylyltransferase gene (gerD) from Streptomyces sp. GERI-155 (2004), Mol. Cells, 17, 274-280.
[Moretti 2007] Moretti, R.; Thorson, J.S. Enhancing the latent nucleotide triphosphate flexibility of the glucose-1-phosphate thymidylyltransferase RmlA (2007), J. Biol. Chem., 282, 16942-16947.
[Han 2007] Han, J.; Kim, S.; Lee, H.; Yoo, J. Cloning and expression of glucose-1-phosphate thymidylyltransferase gene (schS6) from Streptomyces sp. SCC-2136 (2007), J. Microbiol. Biotechnol., 17, 685-690.
[Moretti 2008] Moretti, R.; Thorson, J.S. A comparison of sugar indicators enables a universal high-throughput sugar-1-phosphate nucleotidyltransferase assay (2008), Anal. Biochem., 377, 251-258.
[Qu 2007] Qu, H.; Xin, Y.; Dong, X.; Ma, Y. An rmlA gene encoding D-glucose-1-phosphate thymidylyltransferase is essential for mycobacterial growth (2007), FEMS Microbiol. Lett., 275, 237-243.
[Kudo 2005] Kudo, F.; Kawabe, K.; Kuriki, H.; Eguchi, T.; Kakinuma, K. A new family of glucose-1-phosphate/glucosamine-1-phosphate nucleotidylyltransferase in the biosynthetic pathways for antibiotics (2005), J. Am. Chem. Soc., 127, 1711-1718.
[Alphey 2013] Alphey, M.S.; Pirrie, L.; Torrie, L.S.; Boulkeroua, W.A.; Gardiner, M.; Sarkar, A.; Maringer, M.; Oehlmann, W.; Brenk, R.; Scherman, M.S.; McNeil, M.; Rejzek, M.; Field, R.A.; Singh, M.; Gray, D.; Westwood, N.J.; Naismith, J.H. Allosteric competitive inhibitors of the glucose-1-phosphate thymidylyltransferase (RmlA) from Pseudomonas aeruginosa (2013), ACS Chem. Biol., 8, 387-396.
[Sha 2012] Sha, S.; Zhou, Y.; Xin, Y.; Ma, Y. Development of a colorimetric assay and kinetic analysis for Mycobacterium tuberculosis D-glucose-1-phosphate thymidylyltransferase (2012), J. Biomol. Screen., 17, 252-257.
[Singh 2012] Singh, B.; Lee, C.; Park, J.; Sohng, J. The amino acid sequences in the C-terminal region of glucose-1-phosphate thymidylyltransferases determine their soluble expression in Escherichia coli (2012), Protein Eng. Des. Sel., 25, 179-187.
[Zhang 2007a] Zhang, Z.; Akutsu, J.; Tsujimura, M.; Kawarabayasi, Y. Increasing in archaeal GlcNAc-1-P uridyltransferase activity by targeted mutagenesis while retaining its extreme thermostability (2007), J. Biochem., 141, 553-562.
[Forget 2015a] Forget, S.M.; Smithen, D.A.; Jee, A.; Jakeman, D.L. Mechanistic evaluation of a nucleoside tetraphosphate with a thymidylyltransferase (2015), Biochemistry, 54, 1703-1707.
[Smithen 2015] Smithen, D.A.; Forget, S.M.; McCormick, N.E.; Syvitski, R.T.; Jakeman, D.L. Polyphosphate-containing bisubstrate analogues as inhibitors of a bacterial cell wall thymidylyltransferase (2015), Org. Biomol. Chem., 13, 3347-3350.
[Forget 2015b] Forget, S.M.; Jee, A.; Smithen, D.A.; Jagdhane, R.; Anjum, S.; Beaton, S.A.; Palmer, D.R.; Syvitski, R.T.; Jakeman, D.L. Kinetic evaluation of glucose 1-phosphate analogues with a thymidylyltransferase using a continuous coupled enzyme assay (2015), Org. Biomol. Chem., 13, 866-875.
[Feng 2016] Feng, L.; Shou, Q.; Butcher, R.A. Identification of a dTDP-rhamnose biosynthetic pathway that oscillates with the molting cycle in Caenorhabditis elegans (2016), Biochem. J., 473, 1507-1521 .
[Li 2017] Li, Z.Z.; Riegert, A.S.; Goneau, M.F.; Cunningham, A.M.; Vinogradov, E.; Li, J.; Schoenhofen, I.C.; Thoden, J.B.; Holden, H.M.; Gilbert, M. Characterization of the dTDP-Fuc3N and dTDP-Qui3N biosynthetic pathways in Campylobacter jejuni 81116 (2017), Glycobiology, 27, 358-369 .
[Zhang 2007b] Zhang, Z.; Akutsu, J.; Tsujimura, M.; Kawarabayasi, Y. Increasing in archaeal GlcNAc-1-P uridyltransferase activity by targeted mutagenesis while retaining its extreme thermostability (2007), J. Biochem., 141, 553-562 .
[Zhang 2005b] Zhang, Z.; Tsujimura, M.; Akutsu, J.; Sasaki, M.; Tajima, H.; Kawarabayasi, Y. Identification of an extremely thermostable enzyme with dual sugar-1-phosphate nucleotidylyltransferase activities from an acidothermophilic archaeon, Sulfolobus tokodaii strain 7 (2005), J. Biol. Chem., 280, 9698-9705 .
[Baumgartner 2017] Baumgartner, J.; Lee, J.; Halavaty, A.; Minasov, G.; Anderson, W.; Kuhn, M. Structure of the Bacillus anthracis dTDP-l-rhamnose-biosynthetic enzyme glucose-1-phosphate thymidylyltransferase (RfbA) (2017), Acta Crystallogr. Sect. F, 73, 621-628 .
[Li 2016] Li, S.; Wang, H.; Ma, J.; Gu, G.; Chen, Z.; Guo, Z. One-pot four-enzyme synthesis of thymidine diphosphate-l-rhamnose (2016), Chem. Commun. (Camb.), 52, 13995-13998 .
[Bais 2018] Bais, V.; Batra, S.; Prakash, B. Identification of two highly promiscuous thermostable sugar nucleotidylyltransferases for glycorandomization (2018), FEBS J., 285, 2840-2855 .
[Brown 2018] Brown, H.A.; Thoden, J.B.; Tipton, P.A.; Holden, H.M. The structure of glucose-1-phosphate thymidylyltransferase from Mycobacterium tuberculosis reveals the location of an essential magnesium ion in the RmlA-type enzymes (2018), Protein Sci., 27, 441-450 .
[Li 2020] Li, S.; Wang, H.; Jin, G.; Chen, Z.; Gu, G. Exploring the broad nucleotide triphosphate and sugar-1-phosphate specificity of thymidylyltransferase Cps23FL from Streptococcus pneumonia serotype 23F (2020), RSC Adv., 10, 30110-30114 .